Abnormal expression of NO leads to increased，Vascular endothelial dysfunction
Key event relationship 2997, AOP-Wiki
Upstream event: Abnormal expression of NO
Downstream event: increased，Vascular endothelial dysfunction

Part of:
- Demethylation of PPAR promotor leading to vascular disrupting effects (AOP 510)